Vasopressin-regulated water reabsorption
Homo sapiens pathway, WikiPathways WP5085
Classified as: vasopressin signaling pathway; kidney collecting duct principal cell; kidney cell; water transport pathway

This pathway describes Vasopressin-regulated water reabsorption from the kidney tubules of the nephrons back into the circulation. Vasopressin, antidiuretic hormone (ADH), is a peptide hormone produced in neurons of the hypothalamus in response to changes in response to extracellular fluid hypertonicity (hyperosmolality), and is secreted into the circulation. When it reaches the kidney, it binds to Vasopressin 2 receptors, triggering an intracellular signaling cascade that ultimately leads to aquaporin 2 (AQP2) vesicles inserted in the apical membrane. This increases the water permeability of the membrane. An osmotic gradient then drives water transport from the collecting duct through AQP2, and water exits the cell on the basolateral side, and back into the circulation.

This description was adapted from Wikipedia and KEGG.

This pathway was modeled from KEGG.

How the pathway is wired (the order is not curated; it follows the arrows of the diagram):
1. AVP -> AVPR2
2. AVPR2 -> GNAS
3. GNAS -> (ADCY3, ADCY6, ADCY9)
4. (ADCY3, ADCY6, ADCY9) -> cAMP
5. cAMP -> PRKACA:PRKACB:PRKACG complex
6. PRKACA:PRKACB:PRKACG complex -> (ARHGDIA, ARHGDIB, ARHGDIG)
7. PRKACA:PRKACB:PRKACG complex -> (CREB3, CREB1, CREB3L2, CREB3L3, CREB3L1, CREB3L4, CREB5)
8. PRKACA:PRKACB:PRKACG complex -> AQP2 {P}
9. (ARHGDIA, ARHGDIB, ARHGDIG) -> F-actin depolymerization (dashed line)
10. (CREB3, CREB1, CREB3L2, CREB3L3, CREB3L1, CREB3L4, CREB5) -> AQP2 {P}
11. (CREB3, CREB1, CREB3L2, CREB3L3, CREB3L1, CREB3L4, CREB5) drives transcription or translation of DNA [nucleus]
12. STX4 is linked to VAMP2
13. Water -> Water (catalysed by AQP2 {P})
14. Water -> Water (catalysed by (AQP3, AQP4))
15. AQP2 {P} -> vesicle (dashed line)
16. vesicle -> vesicle (dashed line)
17. vesicle -> Degradation (dashed line)
18. vesicle -> vesicle
19. vesicle -> AQP2 {P} (dashed line)
20. AQP3 -> Water

Also drawn, without a connecting line: (RAB11B, RAB11A); DCTN2:DCTN4:DCTN1:DCTN5:DCTN6 complex; DYNC1H1; DYNC1LI1; DYNC2H1; DYNLL1; DYNC1I1; DYNC1LI2; DYNC2LI1; DYNLL2; DYNC1I2; NSF; AQP2 {P}; RAB5A; RAB5B [vesicle]; RAB5C [vesicle]; AQP2 {P} [vesicle]; AQP2 [vesicle]

Members (44): AQP3, DCTN2, AQP2, AVP, RAB11B, PRKACA, PRKACB, GNAS, PRKACG, ARHGDIA, RAB5A, RAB11A, STX4, ADCY3, CREB3, CREB1, CREB3L2, CREB3L3, CREB3L1, CREB3L4, CREB5, DYNC2H1, DYNC2LI1, DYNLL2, DYNLL1, DYNC1LI1, DYNC1I2, DYNC1I1, DYNC1LI2, DYNC1H1, DCTN4, DCTN1, DCTN5, DCTN6, VAMP2, NSF, ADCY6, ADCY9, ARHGDIB, ARHGDIG, AVPR2, AQP4, RAB5B, RAB5C

Compounds: Water, cAMP

Diagram labels: Collecting duct principal cell; Basolateral membrane; Renal interstitium fluid (blood); Urinary lumen; Apical membrane; Dynein; Microtubule; Dynactin; Exocytosis; Nucleus; Water homeostasis; Recycling; Early endosome; Urinary excretion; Tight junction
References:
- Nielsen S et al. (2002) Aquaporins in the kidney: from molecules to medicine. Physiol Rev. PMID 11773613
- Nguyen MK et al. (2003) Molecular pathogenesis of nephrogenic diabetes insipidus. Clin Exp Nephrol. PMID 14586738
- Fenton RA et al. (2008) Recent discoveries in vasopressin-regulated aquaporin-2 trafficking. Prog Brain Res. PMID 18655910
- Bonilla-Felix M (2004) Development of water transport in the collecting duct. Am J Physiol Renal Physiol. PMID 15522987
- Deen PM et al. (2000) Routing of the aquaporin-2 water channel in health and disease. Eur J Cell Biol. PMID 11001488
- Boone M et al. (2008) Physiology and pathophysiology of the vasopressin-regulated renal water reabsorption. Pflugers Arch. PMID 18431594
- Takata K et al. (2008) Localization and trafficking of aquaporin 2 in the kidney. Histochem Cell Biol. PMID 18566824
- Ward DT et al. (1999) Modulation of vasopressin-elicited water transport by trafficking of aquaporin2-containing vesicles. Annu Rev Physiol. PMID 10099706
- Uawithya P et al. (2008) Transcriptional profiling of native inner medullary collecting duct cells from rat kidney. Physiol Genomics. PMID 17956998
- Nielsen S et al. (1999) Physiology and pathophysiology of renal aquaporins. J Am Soc Nephrol. PMID 10073616
- Marples D et al. (1999) Long-term regulation of aquaporins in the kidney. Am J Physiol. PMID 10070156